Reaction: S-adenosyl-L-homocysteine (MNXM1102167) + H(+) (MNXM1) + 6-methylthioguanine (MNXM740933) = S-adenosyl-L-methionine (MNXM1363767) + 6-thioguanine (MNXM740929)
Mass and charge balanced.
Compounds:
- S-adenosyl-L-homocysteine (MNXM1102167; chebi:57856), C14H20N6O5S, charge 0, SMILES NC1=NC=NC2=C1N=CN2[C@@H]1O[C@H](CSCC[C@H]([NH3+])C(=O)[O-])[C@@H](O)[C@H]1O
- H(+) (MNXM1; mnx:PROTON), H, charge 1, SMILES [H+]
- 6-methylthioguanine (MNXM740933; chebi:140528), C6H7N5S, charge 0, SMILES CSC1=C2N=CNC2=NC(N)=N1
- S-adenosyl-L-methionine (MNXM1363767; chebi:59789), C15H23N6O5S, charge 1, SMILES C[S+](CC[C@H]([NH3+])C(=O)[O-])C[C@H]1O[C@@H](N2C=NC3=C2N=CN=C3N)[C@H](O)[C@@H]1O
- 6-thioguanine (MNXM740929; chebi:9555), C5H5N5S, charge 0, SMILES NC1=NC2=C(N=CN2)C(=S)N1

The same reaction in each source database:
- Rhea: 6-thioguanine + S-adenosyl-L-methionine = 6-methylthioguanine + S-adenosyl-L-homocysteine + H(+)

Names: thiopurine S-methyltransferase
EC numbers: 2.1.1.67 (thiopurine S-methyltransferase)
Source identifiers: Rhea 56580
MetaNetX MNXR170751
